Level of organisation: Organ
Organ: female reproductive organ
Component: process endocrine signaling (GO:0038002), object estrone (CHEBI:17263), action increased
Upstream events: Promotion, ovarian adenomas
Taxa (evidence): human (high), rat (high), mice (high)
Life stages: Adult (high)
Sex: Female (high)

Name: Promotion, Ovarian Cancer
Key event 2092, AOP-Wiki

Part of:
- Hypothalamus estrogen receptors activity suppression leading to ovarian cancer via ovarian epithelial cell hyperplasia (AOP 440, as adverse outcome)

How it works:
Biological state: Ovarian cancer is fatal gynecological malignancy and ranked as fifth most commonly diagnosed cancer among women. Generally, mortality rate is highest (~ 50 %) from this cancer as there is lack of proper diagnosis at early stage(Siegel et al. 2019). Ovarian cancers are broadly categorised into three types based on origin of cells namely epithelial, stromal and germ cell cancers (Gilks and Prat 2009). Recent research efforts revealed that numbers of molecular level (genome, transcriptome and proteome level) perturbations are responsible for the development and progression of ovarian cancer (Cheng and Zhan 2017). There is need to develop a molecular level biomarker for early detection, treatment and development of personalized medicine. Understanding of molecular level interactions in large and complex biological networks using systems biology approach will be key factors to identify the major regulatory motifs (Zhang et al. 2018). This approach not only reduces the animal experiments substantially, but will able to quick detect of key perturbations
Biological compartments: Recent studies have suggested that FSH stimulates the proliferation and invasion of ovarian cancer cells, inhibits apoptosis and facilitates neovascularisation (Tao et al. 2013). Earlier studies also have established that the estrogen (ER) and progesterone (PR) receptors are important prognostic indicators of breast and endometrial cancers, and epithelial ovarian cancer. Despite acceptance regarding the influence of reproductive hormones on ovarian cancer risk and considerable advances in the understanding of epithelial ovarian carcinogenesis on a molecular level, complete understanding of the biologic processes underlying malignant transformation of ovarian surface epithelium is still lacking (Gharwan et al. 2015).
General role in biology: Malfunctioning of sex hormones (e.g., estradiol, estrone and progesterone) may result ovarian cancer (Fooladi et al. 2020, Meehan and Sadar 2003). Exposure to endocrine-disrupting chemicals (EDCs) in the form of occupational usage of pesticides, fungicides, herbicides, plasticizers, cosmetics, etc. are the cause of ovarian cancer (Samtani et al. 2018). Clomiphene which is used as drug to treat infertility and it is reported that this chemical increases the risk of ovarian cancer (McLemore et al. 2009). Clomiphene (molecular initiating event, MIE) stimulates the releasing of gonadotropin-releasing hormone (GnRH) from hypothalamic. Also, it stimulates the secretion of the Follicle-stimulating hormone (FSH) and luteinizing hormone (LH) from pituitary (Cassidenti et al. 1992, Mungenast and Thalhammer 2014, Tomao et al. 2014). These hormones regulate the synthesis of sex hormons (e.g., estrogen) level (Shoemaker et al. 2010, Tomao et al. 2014). These sex hormones are primarily produced in the gonads through a series of enzyme-mediated reactions from cholesterol (precursor) and control through complex signalling pathway along hypothalamus – pituitary - gonadal (HPG) axis (Perkins et al. 2019, Shoemaker et al. 2010). The series of complex signalling pathways in ovary include G-protein cycle, G-protein activation, adenylate cyclase (AC) activation, cyclic AMP (cAMP) activation, protein kinase A (PKA) activation, steroidogenic factor 1 (SF1) and StAR transcription. Ultimately, this signalling pathway activates the StAR protein which regulates the intake of cholesterol into the inner mitochondria where synthesis of sex hormones takes place. It may be noted that cholesterol is the precursor of the sex hormones synthesis. Again, releasing of LH is regulated by estradiol and testosterone level resulting complex signalling pathway that includes genes, transcritome, proteome and metabolites (Perkins et al. 2019, Shoemaker et al. 2010). Under clomiphene exposure, synthesis of estrogen level becomes high resulting risk of ovarian cancer (McLemore et al. 2009, Tomao et al. 2014). Therefore, perturbations of GnRH, FSH and LH can result adverse phenotype as ovarian cancer.

How it is measured or detected:
Gossmann et al., had shown the effects of angiogenesis inhibition on tumor microvascular permeability was monitored with the help of magnetic resonance imaging (MRI) technique in a rat model of human ovarian cancer (Gossmann et al. 2000).
Gitsch et al., had developed gamma-ray detection probe for overcoming the conventional radio-immunoscintigraphy problems for the detection of ovarian cancer in female patients (Gitsch and Pateisky 1989).
Kim et al., had used the detection of magnetic resonance imaging (MRI) and positron emission tomography/computed tomography (PET/CT) for the detection of ovarian tumor in human patient. Sensitivity and accuracy of the PET/CT technique for detecting the ovarian tumor was reported 73% and 91%. Whereas, the sensitivity and accuracy of the MRI technique was reported 81% and 89% (Kim et al. 2007).
Harrington et al., had used immunotechniques (Anti-CDCP1 immuno-conjugates) for detection of the ovarian cancer. Expression and binding properties of the cell surface protein was detected in ovarian cancer cell (in vitro) using flow cytometry and western blot technique (Harrington et al.).

Taxonomic applicability:
It is applicable in ovary for reproductive matured female.

References:
Cassidenti, D.L., Paulson, R.J., Lobo, R.A. and Sauer, M.V. (1992) The synergistic effects of clomiphene citrate and human menopausal gonadotrophin in the folliculogenesis of stimulated cycles as assessed by the gonadotrophin-releasing hormone antagonist Nal-Glu. Hum Reprod 7(3), 344-348.
Cheng, T. and Zhan, X. (2017) Pattern recognition for predictive, preventive, and personalized medicine in cancer. EPMA J 8(1), 51-60.
Fooladi, S., Akbari, H., Abolhassani, M., Sadeghi, E. and Fallah, H. (2020) Estradiol, des-acylated, and total ghrelin levels might be associated with epithelial ovarian cancer in postmenopausal women. medRxiv.
Gharwan, H., Bunch, K.P. and Annunziata, C.M. (2015) The role of reproductive hormones in epithelial ovarian carcinogenesis. Endocr Relat Cancer 22(6), R339-363.
Gilks, C.B. and Prat, J. (2009) Ovarian carcinoma pathology and genetics: recent advances. Hum Pathol 40(9), 1213-1223.
Gitsch, E. and Pateisky, N. (1989) Radio-immunoscintigraphy and intraoperative tumour detection by means of anti-tumour antibodies in patients with ovarian cancer. Baillieres Clin Obstet Gynaecol 3(1), 31-36.
Gossmann, A., Helbich, T.H., Mesiano, S., Shames, D.M., Wendland, M.F., Roberts, T.P., Ferrara, N., Jaffe, R.B. and Brasch, R.C. (2000) Magnetic resonance imaging in an experimental model of human ovarian cancer demonstrating altered microvascular permeability after inhibition of vascular endothelial growth factor. Am J Obstet Gynecol 183(4), 956-963.
Harrington, B.S., He, Y., Khan, T., Puttick, S., Conroy, P.J., Kryza, T., Cuda, T., Sokolowski, K.A., Tse, B.W., Robbins, K.K., Arachchige, B.J., Stehbens, S.J., Pollock, P.M., Reed, S., Weroha, S.J., Haluska, P., Salomon, C., Lourie, R., Perrin, L.C., Law, R.H.P., Whisstock, J.C. and Hooper, J.D. Anti-CDCP1 immuno-conjugates for detection and inhibition of ovarian cancer. Theranostics 10(5), 2095-2114.
Hollis, R.L.J.C.L. (2023) Molecular characteristics and clinical behaviour of epithelial ovarian cancers. 216057.
Jokerst, J.V., Cole, A.J., Van de Sompel, D. and Gambhir, S.S. (2012) Gold nanorods for ovarian cancer detection with photoacoustic imaging and resection guidance via Raman imaging in living mice. ACS Nano 6(11), 10366-10377.
Kim, C.K., Park, B.K., Choi, J.Y., Kim, B.G. and Han, H. (2007) Detection of recurrent ovarian cancer at MRI: comparison with integrated PET/CT. J Comput Assist Tomogr 31(6), 868-875.
Liu, Y., Lin, X., Bao, T., Ni, P., Xie, C., Shen, H., Xu, W., Xu, H. and Su, Z. (2015) [Detection and correlation analysis of miRNAs and myeloid-derived suppressor cells in ovarian cancer-bearing mice]. Xi Bao Yu Fen Zi Mian Yi Xue Za Zhi 31(4), 467-469, 473.
McLemore, M.R., Miaskowski, C., Aouizerat, B.E., Chen, L.M. and Dodd, M.J. (2009) Epidemiological and genetic factors associated with ovarian cancer. Cancer Nurs 32(4), 281-288; quiz 289-290.
Meehan, K.L. and Sadar, M.D. (2003) Androgens and androgen receptor in prostate and ovarian malignancies. Front Biosci 8, d780-800.
Mortlock, S., Corona, R.I., Kho, P.F., Pharoah, P., Seo, J.-H., Freedman, M.L., Gayther, S.A., Siedhoff, M.T., Rogers, P.A. and Leuchter, R.J.C.R.M. (2022) A multi-level investigation of the genetic relationship between endometriosis and ovarian cancer histotypes. 3(3), 100542.
Mungenast, F. and Thalhammer, T. (2014) Estrogen biosynthesis and action in ovarian cancer. Front Endocrinol (Lausanne) 5, 192.
Perkins, E.J., Gayen, K., Shoemaker, J.E., Antczak, P., Burgoon, L., Falciani, F., Gutsell, S., Hodges, G., Kienzler, A., Knapen, D., McBride, M., Willett, C., Doyle, F.J. and Garcia-Reyero, N. (2019) Chemical hazard prediction and hypothesis testing using quantitative adverse outcome pathways. ALTEX 36(1), 91-102.
Samtani, R., Sharma, N. and Garg, D. (2018) Effects of Endocrine-Disrupting Chemicals and Epigenetic Modifications in Ovarian Cancer: A Review. Reprod Sci 25(1), 7-18.
Schneider, J., Jimenez, E., Marenbach, K., Romero, H., Marx, D. and Meden, H. (1999) Immunohistochemical detection of HSP60-expression in human ovarian cancer. Correlation with survival in a series of 247 patients. Anticancer Res 19(3A), 2141-2146.
Shoemaker, J.E., Gayen, K., Garcia-Reyero, N., Perkins, E.J., Villeneuve, D.L., Liu, L. and Doyle, F.J. (2010) Fathead minnow steroidogenesis: in silico analyses reveals tradeoffs between nominal target efficacy and robustness to cross-talk. BMC Systems Biology 4(1), 89.
Siegel, R.L., Miller, K.D. and Jemal, A. (2019) Cancer statistics, 2019. CA Cancer J Clin 69(1), 7-34.
Tao, X., Zhao, N., Jin, H., Zhang, Z., Liu, Y., Wu, J., Bast, R.C., Jr., Yu, Y. and Feng, Y. (2013) FSH enhances the proliferation of ovarian cancer cells by activating transient receptor potential channel C3. Endocr Relat Cancer 20(3), 415-429.
Tomao, F., Lo Russo, G., Spinelli, G.P., Stati, V., Prete, A.A., Prinzi, N., Sinjari, M., Vici, P., Papa, A., Chiotti, M.S., Benedetti Panici, P. and Tomao, S. (2014) Fertility drugs, reproductive strategies and ovarian cancer risk. J Ovarian Res 7, 51.
Zhang, T., Xu, J., Deng, S., Zhou, F., Li, J., Zhang, L., Li, L., Wang, Q.-E. and Li, F. (2018) Core signaling pathways in ovarian cancer stem cell revealed by integrative analysis of multi-marker genomics data. PLOS ONE 13(5), e0196351.